Organism: Homo sapiens

Regulation collected from pathway and interaction resources:
TNFSF10 (Tumor necrosis factor ligand superfamily member 10) activates (majority of sources) or inhibits [this gene product] [CellPhoneDB, CellTalkDB, DLRP, Fantom5, HINT, HPMR, HPRD, ICELLNET, KEGG, Lit-BM-17, Ramilowski2015, SPIKE, UniProt, Wang, connectomeDB2020, iTALK; PMID 9314565, 9325248, 9613612, 20103630, 11239407, 9082980]
TP53 (Cellular tumor antigen p53) activates [this gene product] [SPIKE, Wang; PMID 10435597, 10933923, 14623878, 18431400]
TP53 (Cellular tumor antigen p53) induces transcription of [this gene product] [DoRothEA-reviews, ExTRI, GEREDB, NTNU.Curated, DoRothEA confidence A; PMID 11495702, 14623878, 18431400]
ESR2 (Estrogen receptor beta) induces transcription of [this gene product] [HTRI, HTRIdb, DoRothEA confidence D; PMID 20034404]
Binding partners, no direction known: APOA1 [HPRD, SPIKE; PMID 16169070]; LRSAM1 [HPRD, SPIKE; PMID 16169070, 16713569]; RAP1A [HPRD, InnateDB; PMID 15207703]; SLC27A6 [HPRD, SPIKE; PMID 16169070]; ZHX1 [HPRD, SPIKE; PMID 16169070, 16713569]

Intercellular roles and location: adhesion, cell adhesion, cell surface, extracellular, intracellular, plasma membrane, receptor, transmembrane

Target: TNFRSF10C
Identifier: O14798
Protein name: Tumor necrosis factor receptor superfamily member 10C